Biosynthesis of clifednamide A in Streptomyces sp. JV178

Organism: Streptomyces sp. JV178 (NCBI taxon 858632)
Biosynthetic class: NRPS, Type I; PKS
Locus: MF893273.1
Annotation: completeness unknown, quality questionable.

Compounds
- clifednamide A: C29H36N2O5, 492.2624 Da; SMILES C[C@@H]1C[C@@H]2[C@H]3C[C@H]4/C=C/C(=C5C(=O)[C@H](CCCNC(=O)/C=C/C[C@@H]4[C@H]3C=C[C@H]2[C@@H]1C(=O)C)NC5=O)O; bioactivity: cytotoxic; database ids pubchem:102048821

Genes, in cluster order
- AUD08660.1 (327 aa, - strand): oxidoreductase. predicted role: biosynthetic, additional
- AUD08661.1 (389 aa, - strand): hypothetical protein
- AUD08662.1 (299 aa, + strand): C25 hydroxylase
- AUD08663.1 (3284 aa, + strand): iPKS-NRPS. predicted role: biosynthetic; domain order PKS_KS(Hybrid-KS) - PKS_AT - PKS_DH - PKS_KR - PKS_PP - Condensation_LCL - AMP-binding - PCP - Thioesterase
- AUD08664.1 (396 aa, + strand): cytochrome P450. predicted role: biosynthetic, additional; domains p450
- AUD08665.1 (599 aa, + strand): FAD dependent oxidoreductase. predicted role: biosynthetic, additional
- AUD08666.1 (352 aa, + strand): zinc binding alcohol dehydrogenase. predicted role: biosynthetic, additional; domain order PKS_ER
- AUD08667.1 (395 aa, - strand): ABC transporter ATP-binding protein. predicted role: transport
- AUD08668.1 (277 aa, - strand): sugar ABC transporter permease. predicted role: transport
- AUD08669.1 (336 aa, - strand): sugar ABC transporter permease. predicted role: transport

References: PMID 29249153